Curated model of A. baumannii ATCC 19606 (BioModels MODEL2406250008): Nitrotoluene degradation
Organism: Acinetobacter baumannii ATCC 19606 = CIP 70.34 = JCM 6841
3 reactions and 1 gene.

1. Trinitrotoluene + 2 NADPH + 2 H+ REVERSIBLE_RXN_SIGN 4-Hydroxylamino-2,6-dinitrotoluene + 2 NADP+ + H2O Trinitrotoluene + 2 NADPH + 2 H+, EC 1.-.-.-
   2 NADPH + 2 H+ + Trinitrotoluene => H2O + 2 NADP+ + 4-Hydroxylamino-2,6-dinitrotoluene  (cytoplasm)
   Genes: PROKKA_02532

2. Trinitrotoluene + 2 NADH + 2 H+ REVERSIBLE_RXN_SIGN 4-Hydroxylamino-2,6-dinitrotoluene + 2 NAD+ + H2O Trinitrotoluene + 2 NADH + 2 H+, EC 1.-.-.-
   2 NADH + 2 H+ + Trinitrotoluene => H2O + 2 NAD+ + 4-Hydroxylamino-2,6-dinitrotoluene  (cytoplasm)
   Genes: PROKKA_02532

3. Trinitrotoluene + 2 NADH + 2 H+ REVERSIBLE_RXN_SIGN 2-Hydroxylamino-4,6-dinitrotoluene + 2 NAD+ + H2O Trinitrotoluene + 2 NADH + 2 H+, EC 1.-.-.-
   2 NADH + 2 H+ + Trinitrotoluene <=> H2O + 2 NAD+ + 2-Hydroxylamino-4,6-dinitrotoluene  (cytoplasm)
   Genes: PROKKA_02532